Succinate Dehydrogenase in Methanococcus maripaludis
Subsystem of Richards2016 - Genome-scale metabolic reconstruction of Methanococcus maripaludis (iMR539) (BioModels BIOMD0000001099), a genome-scale metabolic model of Methanococcus maripaludis. It holds 1 reaction and 2 genes.

1. Succinate:(acceptor) oxidoreductase (rxn00288[c0]), EC 1.3.99.1
   Fumarate + FADH2 -> Succinate + FAD  (cytosol)
   Genes: MMP1277 and MMP1067